Reaction: O2 + 2-Oxoglutarate + DIBOA glucoside <-> H2O + CO2 + Succinate + TRIBOA glucoside (SABIO-RK)

Zea mays: 2,4-dihydroxy-1,4-benzoxazin-3-one-glucoside dioxygenase (EC 1.14.11.59), BX6 (Q84TC2). Source: Elucidation of the final reactions of DIMBOA-glucoside biosynthesis in maize: characterization of Bx6 and Bx7 (PMID 18192444).
  2-Oxoglutarate + O2 + DIBOA glucoside => CO2 + H2O + Succinate + TRIBOA glucoside; tissue seedling; rate law Michaelis-Menten; recombinant; pH 7, 30 °C; concentration(2-Oxoglutarate) 0.01 M, concentration(DIBOA glucoside) 0 to 0.0025 M, kcat/Km(DIBOA glucoside) 5600 ± 1600 M^-1 s^-1, concentration(unknown compound) 0.02 mg/ml, Km(DIBOA glucoside) 0.000373 ± 3.2e-05 M, Vmax 5.9e-05 ± 1.5e-06 katal g^-1, kcat 2.1 ± 0.1 s^-1
  2-Oxoglutarate + DIBOA glucoside + O2 => TRIBOA glucoside + H2O + Succinate + CO2; tissue seedling; rate law Michaelis-Menten; recombinant; pH 7, 30 °C; concentration(unknown compound) 0.02 mg/ml, Km(2-Oxoglutarate) 7e-05 M, concentration(2-Oxoglutarate) 0 to 0.01 M, concentration(DIBOA glucoside) 0.0025 M